Caption: Metabolic map of major fermentation products and potential for lactate cross-feeding in an anaerobic co-culture system composed of anaerobic fungi and anaerobic bacterium C. acetobutylicum. The breakdown of plant biomass (lignocellulose or cellulose) is carried out by enzymes secreted by anaerobic fungi, enabling conversion of released glucose by the fungus and bacteria. Major metabolic steps in glucose utilization are shown for the anaerobic fungus A. robustus as well as the anaerobic bacterium C. acetobutylicum. Red text is used to denote primary products produced by C. acetobutylicum under solventogenesis conditions. Blue text denotes primary products produced by C. acetobutylicum under acidogenesis conditions. Lactate (circled) is produced by both C. acetobutylicum and anaerobic fungi and it is hypothesized that C. acetobutylicum can crossfeed lactate via a mechanism for lactate metabolism based on the lactate oxidation pathway in Acetobacterium woodii. This mechanism couples a flavin adenine dinucleotide (FAD)-dependent lactate dehydrogenase with an electron flavoprotein complex to convert a reduced ferredoxin, lactate, and two oxidized nicotinamide adenine dinucleotides (NAD) to an oxidized ferredoxin, pyruvate, and two reduced nicotinamide adenine dinucleotides (NADH) (Detman et al., ; Schwalm et al., ). Bold arrows denote that the TPM count of at least one gene associated with the conversion is equal to or exceeds the median TPM count (491.85) for all genes expressed in the pathways shown via RNA-Seq. TPM counts for individual genes can be found in the . Annotations were obtained from Crown, et al., and Dash et al., ; genes associated with lactate formation were obtained from KEGG (Crown et al., ; Dash et al., ; Ogata et al., ). Genes associated with lactate formation are also in agreement with i802 C. acetobutylicum model (Dash et al., ). Image made using Biorender.
Paper: Co‑cultivation of anaerobic fungi with Clostridium acetobutylicum bolsters butyrate and butanol production from cellulose and lignocellulose. Jennifer L Brown, et al. J Ind Microbiol Biotechnol. 2022 Nov;49(6):kuac024. PMC9923384, F1
Pathway figure: Co‑cultivation of anaerobic fungi with Clostridium acetobutylicum bolsters butyrate and butanol production from cellulose and lignocellulose
